MNXR199399: reaction in the MetaNetX namespace

Reaction: a peptidoglycan internal segment with (L-alanyl-gamma-D-glutamyl-meso-2,6-diaminopimelate) tripeptide + a murein lipoprotein = a peptidoglycan tripeptide crosslinked to murein lipoprotein + H2O
Mass and charge balanced.
EC numbers: 3.4

The same reaction in each source database:
- MetaCyc RXN-22575: a peptidoglycan tripeptide crosslinked to murein lipoprotein + H2O => a murein lipoprotein + a peptidoglycan internal segment with (L-alanyl-gamma-D-glutamyl-meso-2,6-diaminopimelate) tripeptide
